Relations of Homo sapiens IL18R1 in Comparative Toxicogenomics Database, through Pathway Commons
Pathway Commons computed the links between genes from records about chemicals. Many just mean that two genes share a chemical or a treatment in the cited papers.

IL18R1 has its expression controlled by PPARA [PMID 19710929].
IL18R1 has its state changed by CXCL8 [PMID 25435355, 28238931]; HSPA1A [PMID 25435355, 31730894].
IL18R1 is affected by 17beta-estradiol [PMID 22217510]; Arsenic [PMID 19962721]; CGP 52608 [PMID 28238834]; Calcimycin [PMID 14994387]; N(alpha)-methyl-L-tryptophan [PMID 31054353]; S-(1,2-dichlorovinyl)-L-cysteine [PMID 35811015]; aflatoxin B1 [PMID 20106945]; all-trans-retinoic acid [PMID 21934132, 33167477]; avobenzone [PMID 31016361]; benzo[a]pyrene [PMID 20106945, 25435355, 25908611, 27901495]; benzo[e]pyrene [PMID 30157460]; bisphenol A [PMID 22576693, 25181051, 27685785, 32156529]; bortezomib [PMID 17895889]; cisplatin [PMID 27392435]; cobalt dichloride [PMID 22202117]; cyclosporin A [PMID 20106945, 27989131, 33631201]; entinostat [PMID 27188386]; ethyl methanesulfonate [PMID 23649840]; fluoride salt [PMID 19962721]; lipopolysaccharide [PMID 31059760, 35811015]; methapyrilene [PMID 30157460]; methyl methanesulfonate [PMID 23649840]; nickel atom [PMID 24768652, 25583101]; nickel dichloride [PMID 17312168]; norethisterone acetate [PMID 22217510].
IL18R1 is affected by paracetamol [PMID 31059760, 33387578]; perfluorononanoic acid [PMID 32588087]; phorbol 13-acetate 12-myristate [PMID 14994387]; pirinixic acid [PMID 19710929]; rotenone [PMID 36586010]; silicon dioxide [PMID 23806026, 25895662]; sulforaphane [PMID 26833863]; valproic acid [PMID 29154799]; zinc dichloride [PMID 22202117]; zoledronic acid [PMID 24714768].
IL18R1 is in a complex with RORA.